L-methionine biosynthesis via de novo pathway in Papiliotrema laurentii (Cryptococcus laurentii)

Class: Amino-acid biosynthesis

Sub-pathway: L-homocysteine from L-cystathionine
Step 1 of 1: Cystathionine beta lyase, UniProt P85217, EC 4.4.1.13
  L,L-cystathionine + H2O = L-homocysteine + pyruvate + NH4(+) [RHEA:13965]
  an S-substituted L-cysteine + H2O = a thiol + pyruvate + NH4(+) [RHEA:18121]
  Cofactors: pyridoxal 5'-phosphate
  Location: Cytoplasm
